L-methionine biosynthesis via de novo pathway in Staphylococcus aureus (strain JH1)

Class: Amino-acid biosynthesis

Sub-pathway: L-methionine from L-homocysteine (MetE route)
Step 1 of 1: 5-methyltetrahydropteroyltriglutamate--homocysteine methyltransferase, gene metE (SaurJH1_0414), UniProt A6TYK8, EC 2.1.1.14
  5-methyltetrahydropteroyltri-L-glutamate + L-homocysteine = tetrahydropteroyltri-L-glutamate + L-methionine [RHEA:21196]
  Cofactors: Zn(2+)
  Evidence for the pathway: by sequence model
